ERH Interacts With EIF2A and Regulates the EIF2A/ATF4/CHOP Pathway in Bladder Cancer Cells
ERH Interacts With EIF2α and Regulates the EIF2α/ATF4/CHOP Pathway in Bladder Cancer Cells. Kun Pang, et al. Front Oncol. 2022;12:871687. PMC9239699, F3

(A) The protein–protein interactions of ERH-IPL. Red shows the most closely linked cluster 1 (score 39.00 with 70 nodes), green shows cluster 2 (score 9.88 with 18 nodes), purple shows cluster 3 (score 5.00 with 5 nodes), pink shows cluster 4 (score 4.00 with 5 nodes), yellow shows cluster 5 (score 3.00 with 9 nodes), and blue shows the genes not in the top five clusters. (B) shows the network of clusters 1 and 2, ranked by clustering coefficient, indicating that they interact with each other. EIF2S1 and RPL34 were considered the seed genes and are marked as key genes.

Candidate Homo sapiens genes, from OCR of the figure and alias matching: RPL27A, AN, PTBP1, PCBP2, RPLP0, RPL29, HAL, RBM22, CHTOP, CTSD, RPS4X, RPS9, RPL23, RPL31, RPL10, TARDBP, RAN, RPL7A, PSMA6, FBL
Candidate Mus musculus genes, from OCR of the figure and alias matching: Rpl27a, Ptbp1, Pcbp2, Rplp0, Rpl29, Hal, Rbm22, Chtop, Ctsd, Rps4x, Rps9, Rpl23, Rpl31, Rpl10, Tardbp, Ran, Rpl7a, Psma6, Fbl
